Text mining of the figure suggests these Homo sapiens genes: IL4, ICOS, APC

Caption: Schematic representation of the dual role of the ICOS/ICOSL pathway in promoting antitumor T cell responses and facilitating immune evasion
Paper: CD28 and ICOS in Immune Regulation: Structural Insights and Therapeutic Targeting. Saurabh Upadhyay, et al. Bioorg Med Chem Lett. 2025 Nov 01;127(NA). PMC12213070, F2
Pathway figure: CD28 and ICOS in Immune Regulation: Structural Insights and Therapeutic Targeting
